MNXR194850: reaction in the MetaNetX namespace

Reaction: activated LXR-alpha-ligand-complex (MNXM1137233) = LXR-alpha (MNXM1137234) + T 0901317 (MNXM83234)
Not balanced or not checked.
Compounds:
- activated LXR-alpha-ligand-complex (MNXM1137233; sabiorkM:31527)
- LXR-alpha (MNXM1137234; sabiorkM:31529)
- T 0901317 (MNXM83234; keggC:C15630), C17H12F9NO3S, charge 0, SMILES O=S(=O)(C1=CC=CC=C1)N(CC(F)(F)F)C1=CC=C(C(O)(C(F)(F)F)C(F)(F)F)C=C1

The same reaction in each source database:
- SABIO-RK 15405: T0901317 + LXR-alpha = activated LXR-alpha-ligand-complex
